Farnesyl diphosphate biosynthesis in Artemisia spiciformis (Snowfield sagebrush) (Artemisia tridentata spiciformis)

Class: Isoprenoid biosynthesis

Sub-pathway: farnesyl diphosphate from geranyl diphosphate and isopentenyl diphosphate
Step 1 of 1: Farnesyl diphosphate synthase 1, gene FDS-1, UniProt Q7XYS9, EC 2.5.1.1, 2.5.1.10
  isopentenyl diphosphate + (2E)-geranyl diphosphate = (2E,6E)-farnesyl diphosphate + diphosphate [RHEA:19361]
  isopentenyl diphosphate + dimethylallyl diphosphate = (2E)-geranyl diphosphate + diphosphate [RHEA:22408]
  Cofactors: Mg(2+), Mn(2+)
Step 1 of 1: Farnesyl diphosphate synthase 2, gene FDS-2, UniProt Q7XYT0, EC 2.5.1.1, 2.5.1.10
  isopentenyl diphosphate + (2E)-geranyl diphosphate = (2E,6E)-farnesyl diphosphate + diphosphate [RHEA:19361]
  isopentenyl diphosphate + dimethylallyl diphosphate = (2E)-geranyl diphosphate + diphosphate [RHEA:22408]
  Cofactors: Mg(2+), Mn(2+)
  Function: Catalyzes the sequential condensation of isopentenyl pyrophosphate (IPP) with the allylic pyrophosphates, dimethylallyl pyrophosphate (DMAPP), and then with the resultant geranylpyrophosphate (GPP) to the ultimate product farnesyl pyrophosphate (FPP). Has a greater affinity for DMAPP versus GPP.
